RHEA:45632: 1,2-dioctanoyl-sn-glycero-3-phospho-(1D-myo-inositol-3,5-bisphosphate) + H2O = 1,2-dioctanoyl-sn-glycero-3-phospho-(1D-myo-inositol-5-phosphate) + phosphate

Left side:
- 1,2-dioctanoyl-sn-glycero-3-phospho-(1D-myo-inositol-3,5-bisphosphate) [1,2-dioctanoyl-sn-glycero-3-phospho-(1D-myo-inositol-3,5-bisphosphate)(5−)]: CHEBI:85342; formula C25H44O19P3, charge -5; SMILES CCCCCCCC(=O)OC[C@H](COP(=O)([O-])O[C@@H]1[C@H](O)[C@H](OP(=O)([O-])[O-])[C@@H](O)[C@H](OP(=O)([O-])[O-])[C@H]1O)OC(=O)CCCCCCC
- H2O [water]: CHEBI:15377; formula H2O, charge 0; SMILES O
Right side:
- 1,2-dioctanoyl-sn-glycero-3-phospho-(1D-myo-inositol-5-phosphate) [1,2-dioctanoyl-sn-glycero-3-phospho-(1'D-myo-inositol-5'-phosphate)(3−)]: CHEBI:78911; formula C25H45O16P2, charge -3; SMILES CCCCCCCC(=O)OC[C@H](COP(=O)([O-])O[C@H]1[C@H](O)[C@@H](OP(=O)([O-])[O-])[C@H](O)[C@@H](O)[C@H]1O)OC(=O)CCCCCCC
- phosphate [hydrogenphosphate]: CHEBI:43474; formula HO4P, charge -2; SMILES O=P([O-])([O-])O
Reaction SMILES (left to right): CCCCCCCC(=O)OC[C@H](COP(=O)([O-])O[C@@H]1[C@H](O)[C@H](OP(=O)([O-])[O-])[C@@H](O)[C@H](OP(=O)([O-])[O-])[C@H]1O)OC(=O)CCCCCCC.[H]O[H]>>CCCCCCCC(=O)OC[C@H](COP(=O)([O-])O[C@H]1[C@H](O)[C@@H](OP(=O)([O-])[O-])[C@H](O)[C@@H](O)[C@H]1O)OC(=O)CCCCCCC.O=P([O-])([O-])O
Status: approved, chemically balanced.
Gene Ontology function: GO:0052629 phosphatidylinositol-3,5-bisphosphate 3-phosphatase activity
Specific form of: a 1,2-diacyl-sn-glycero-3-phospho-(1D-myo-inositol-3,5-bisphosphate) + H2O = a 1,2-diacyl-sn-glycero-3-phospho-(1D-myo-inositol-5-phosphate) + phosphate (RHEA:39019)

Enzymes curated in Swiss-Prot (23 proteins, 10 organisms):
- Homo sapiens (Human): MTM1, Myotubularin (Q13496; experimental; PMID:12646134); MTMR2, Phosphatidylinositol-3,5-bisphosphate 3-phosphatase MTMR2 (Q13614; physiological direction left-to-right; experimental; PMID:21372139); MTMR8, Phosphatidylinositol-3,5-bisphosphate 3-phosphatase MTMR8 (Q96EF0; experimental; PMID:26143924); MTMR4, Phosphatidylinositol-3,5-bisphosphate 3-phosphatase MTMR4 (Q9NYA4; physiological direction left-to-right; experimental; PMID:20736309); MTMR6, Phosphatidylinositol-3,5-bisphosphate 3-phosphatase MTMR6 (Q9Y217; experimental; PMID:12646134)
- Bos taurus (Bovine): MTMR2, Phosphatidylinositol-3,5-bisphosphate 3-phosphatase MTMR2 (A6QLT2; physiological direction left-to-right; by similarity); MTM1, Myotubularin (A6QLT4; by similarity)
- Caenorhabditis elegans: mtm-6, Phosphatidylinositol-3,5-bisphosphate 3-phosphatase MTMR6 (G5ED68; by similarity)
- Danio rerio (Zebrafish) (Brachydanio rerio): mtmr2, Phosphatidylinositol-3,5-bisphosphate 3-phosphatase MTMR2 (A0JMK5; physiological direction left-to-right; by similarity); mtmr8, Phosphatidylinositol-3,5-bisphosphate 3-phosphatase MTMR8 (Q6TEL0; by similarity)
- Gallus gallus (Chicken): MTMR8, Phosphatidylinositol-3,5-bisphosphate 3-phosphatase MTMR8 (Q5F452; by similarity); MTMR2, Phosphatidylinositol-3,5-bisphosphate 3-phosphatase MTMR2 (Q5ZIV1; physiological direction left-to-right; by similarity)
- Mus musculus (Mouse): Mtmr6, Phosphatidylinositol-3,5-bisphosphate 3-phosphatase MTMR6 (Q8VE11; by similarity); Mtmr4, Phosphatidylinositol-3,5-bisphosphate 3-phosphatase MTMR4 (Q91XS1; physiological direction left-to-right; by similarity); Mtm1, Myotubularin (Q9Z2C5; by similarity); Mtmr2, Phosphatidylinositol-3,5-bisphosphate 3-phosphatase MTMR2 (Q9Z2D1; physiological direction left-to-right; by similarity)
- Pongo abelii (Sumatran orangutan) (Pongo pygmaeus abelii): MTM1, Myotubularin (Q5R9S3; by similarity); MTMR2, Phosphatidylinositol-3,5-bisphosphate 3-phosphatase MTMR2 (Q5REB9; physiological direction left-to-right; by similarity)
- Rattus norvegicus (Rat): Mtmr6, Phosphatidylinositol-3,5-bisphosphate 3-phosphatase MTMR6 (A0A0G2JXT6; by similarity); Mtm1, Myotubularin (Q6AXQ4; by similarity)
- Xenopus laevis (African clawed frog): mtm1, Myotubularin (Q52KU6; by similarity); mtmr4, Phosphatidylinositol-3,5-bisphosphate 3-phosphatase MTMR4 (Q7ZXF1; physiological direction left-to-right; by similarity)
- Xenopus tropicalis (Western clawed frog) (Silurana tropicalis): mtm1, Myotubularin (Q5EB32; by similarity)

Literature: PMID:12646134, PMID:21372139
